ATP1A1
Type: protein
Organism: Homo sapiens
Identifier: P05023
Protein name: Sodium/potassium-transporting ATPase subunit alpha-1

Curated causal relations that act on it:
- PRKCZ (Protein kinase C zeta type) up-regulates the activity of ATP1A1 by phosphorylation at Ser16 (KYEPAAVsEQGDKKG).
  Evidence (PMID 12671055; Homo sapiens, A-549 cell): Na,K-ATPase alpha(1) subunit was phosphorylated by PKC in hypoxia-treated AEC. In AEC treated with a PKC-zeta antagonist peptide or with the Na,K-ATPase alpha(1) subunit lacking the PKC phosphorylation site (Ser-18), hypoxia failed to decrease Na,K-ATPase abundance and function.
- MAPK1 (Mitogen-activated protein kinase 1) down-regulates the activity of ATP1A1 by phosphorylation at Ser16 (KYEPAAVsEQGDKKG).
  Evidence (PMID 14976217; Mycolicibacterium chitae, OK cell): Parathyroid hormone (PTH) inhibits Na+,K+-ATPase activity through protein kinase C- (PKC) and extracellular signal-regulated kinase- (ERK) dependent pathways and increases serine phosphorylation of the α1-subunit. These results suggest that PTH regulates Na(+),K(+)-ATPase by PKC and ERK-dependent alpha(1)-subunit phosphorylation and that the phosphorylation requires the expression of a serine at the 11 position of the Na(+),K(+)-ATPase alpha(1)-subunit.
- PRKCA (Protein kinase C alpha type) down-regulates the activity of ATP1A1 by phosphorylation at Ser16 (KYEPAAVsEQGDKKG).
  Evidence (PMID 14976217; Mycolicibacterium chitae, OK cell): Parathyroid hormone (PTH) inhibits Na+,K+-ATPase activity through protein kinase C- (PKC) and extracellular signal-regulated kinase- (ERK) dependent pathways and increases serine phosphorylation of the α1-subunit. These results suggest that PTH regulates Na(+),K(+)-ATPase by PKC and ERK-dependent alpha(1)-subunit phosphorylation and that the phosphorylation requires the expression of a serine at the 11 position of the Na(+),K(+)-ATPase alpha(1)-subunit.